Data on one enzyme class from the literature (BRENDA)
Reaction: lithocholate + [reduced NADPH-hemoprotein reductase] + O2 = hyodeoxycholate + [oxidized NADPH-hemoprotein reductase] + H2O

Russell, D.W. The enzymes, regulation, and genetics of bile acid synthesis (2003), Annu. Rev. Biochem., 72, 137-174.
Organisms: Homo sapiens

Lundell, K. The porcine taurochenodeoxycholic acid 6alpha-hydroxylase (CYP4A21) gene: evolution by gene duplication and gene conversion (2004), Biochem. J., 378, 1053-1058.
Organisms: Sus scrofa
Cofactors: cytochrome P450
Source tissue: liver
Cloning: 6alpha-hydroxylase (CYP4A21) gene: evolution by gene duplication and gene conversion

Araya, Z.; Hellman, U.; Hansson, R. Characterisation of taurochenodeoxycholic acid 6alpha-hydroxylase from pig liver microsomes (1995), Eur. J. Biochem., 231, 855-861.
Organisms: Sus scrofa
Substrates and products: lithocholate + [reduced NADPH-hemoprotein reductase] + O2 -> hyocholate + [oxidized NADPH-hemoprotein reductase] + H2O (activity is low compared to activity with taurochenodeoxycholate); taurochenodeoxycholate + [reduced NADPH-hemoprotein reductase] + O2 -> taurohyocholate + [oxidized NADPH-hemoprotein reductase] + H2O
Cofactors: cytochrome P450
KM: 0.0629 mM for taurochenodeoxycholate
Localisation: microsome
Source tissue: liver
Subunits: x * 53000, SDS-PAGE
Molecular weight: 53000 Da (x * 53000, SDS-PAGE)

Kramer, W.; Sauber, K.; Baringhaus, K.H.; Kurz, M.; Stengelin, S.; Lange, G.; Corsiero, D.; Girbig F.; König, W.; Weyland, C. Identification of the bile acid-binding site of the ileal lipid-binding protein by photoaffinity labeling, matrix-assisted laser desorption ionization-mass spectrometry, and NMR structure (2001), J. Biol. Chem., 276, 7291-7301.
Organisms: Oryctolagus cuniculus

Lundell, K.; Hansson, R.; Wikvall, K. Cloning and expression of a pig liver taurochenodeoxycholic acid 6alpha-hydroxylase (CYP4A21): a novel member of the CYP4A subfamily (2001), J. Biol. Chem., 276, 9606-9612.
Organisms: Sus scrofa
Substrates and products: taurochenodeoxycholate + [reduced NADPH-hemoprotein reductase] + O2 -> taurohyocholate + [oxidized NADPH-hemoprotein reductase] + H2O
Source tissue: liver
Cloning: transfection into COS cells

Araya, Z.; Wikvall, K. 6alpha-hydroxylation of taurochenodeoxycholic acid and lithocholic acid by CYP3A4 in human liver microsomes (1999), Biochim. Biophys. Acta, 1438, 47-54 .
Organisms: Homo sapiens
Substrates and products: lithocholate + [reduced NADPH-hemoprotein reductase] + O2 -> hyodeoxycholate + [oxidized NADPH-hemoprotein reductase] + H2O; isofornm CYP3A4 is the only enzyme tested which is active towards bile acids taurochenodeoxycholate and lithocholate. The enzyme catalyzes an efficient 6alpha-hydroxylation of both taurochenodeoxycholic acid and lithocholic acid; taurochenodeoxycholate + [reduced NADPH-hemoprotein reductase] + O2 -> taurohyocholate + [oxidized NADPH-hemoprotein reductase] + H2O
Inhibitors (-): not inhibitory or very little effect: alpha-naphthoflavone, sulfaphenazole and tranylcypromine; troleandomycin (0.01 mM, almost complete inhibition)
KM: 0.09 mM for taurochenodeoxycholate (pH 7.4, 37°C)
Function: physiological function (a strong correlation exists between 6alpha-hydroxylation of taurochenodeoxycholic acid, CYP3A levels and testosterone 6beta-hydroxylation. There is also a strong correlation between 6alpha-hydroxylation of lithocholic acid, CYP3A levels and testosterone 6beta-hydroxylation)
Localisation: microsome
Source tissue: liver
Cloning: expression in insect cells

Lundell, K.; Wikvall, K. Gene structure of pig sterol 12alpha-hydroxylase (CYP8B1) and expression in fetal liver comparison with expression of taurochenodeoxycholic acid 6alpha-hydroxylase (CYP4A21) (2003), Biochim. Biophys. Acta, 1634, 86-96 .
Organisms: Sus scrofa
Substrates and products: chenodeoxycholate + [reduced NADPH-hemoprotein reductase] + O2 -> hyocholate + [oxidized NADPH-hemoprotein reductase] + H2O
Source tissue: liver; expression is found in 4-day-old and 6-week-old pig liver, but not in fetal liver

Cheng, J.; Fang, Z.Z.; Kim, J.H.; Krausz, K.W.; Tanaka, N.; Chiang, J.Y.; Gonzalez, F.J. Intestinal CYP3A4 protects against lithocholic acid-induced hepatotoxicity in intestine-specific VDR-deficient mice (2014), J. Lipid Res., 55, 455-465 .
Organisms: Mus musculus
Application: medicine (vitamin D receptor deficiency in the intestine of mice exacerbates lithocholic acid-induced hepatotoxicity manifested by increased necrosis and inflammation, due in part to overaccumulation of hepatic bile acids including taurocholic acid and taurodeoxycholic acid. Intestinal expression of CYP3A4 in the Vitamin D receptor-deficient mouse line reduces lithocholic acid-induced hepatotoxicity through elevation of lithocholic acid metabolism and detoxification, and suppression of bile acid transporter expression in the small intestine)

Enzyme: EC 1.14.14.57: taurochenodeoxycholate 6alpha-hydroxylase.
Class: Oxidoreductases > Acting on paired donors, with incorporation or reduction of molecular oxygen > With reduced flavin or flavoprotein as one donor, and incorporation of one atom of oxygen into the other donor
Synonyms: CYP3A4, CYP4A21, taurochenodeoxycholate 6alpha-monooxygenase, taurochenodeoxycholic acid 6alpha-hydroxylase
Russell 2003, Names used: CYP3A4
Lundell 2004, Protein: CYP4A21 (Q9GJX5)
Lundell 2004, Names used: CYP4A21
Araya 1995, Names used: CYP3A4; CYP4A21; taurochenodeoxycholate 6alpha-monooxygenase; taurochenodeoxycholic acid 6alpha-hydroxylase
Lundell 2001, Protein: CYP4A21 (Q9GJX5)
Lundell 2001, Names used: CYP4A21; taurochenodeoxycholic acid 6alpha-hydroxylase
Araya 1999, Names used: CYP3A4
Lundell 2003, Protein: CYP4A21 (Q9GJX5)
Lundell 2003, Names used: CYP4A21
Cheng 2014, Names used: CYP3A4